a (3R)-3-hydroxy-8-methylnonanoyl-[acp] (cpd48476) in ModelSEED biochemistry

formula C24H44N3O10PR2S, charge 0; SMILES *[NH2+][C@@H](COP(=O)([O-])OCC(C)(C)[C@@H](O)C(=O)NCCC(=O)NCCSC(=O)C[C@H](O)CCCCC(C)C)C(*)=O

Synonyms: a (3R)-3-hydroxy-8-methylnonanoyl-[acyl-carrier protein]

MetaCyc 3-Hydroxy-8-Methylnonanoyl-ACPs

Consumed in:
- a (3R)-3-hydroxy-8-methylnonanoyl-[acp] <=> H2O + a (2E)-8-methylnon-2-enoyl-[acp] (rxn57394)
- NADP + a (3R)-3-hydroxy-8-methylnonanoyl-[acp] <=> NADPH + H+ + an 8-methyl-3-oxononanoyl-[acp] (rxn58013)